Caption: Model explaining how PAs are mostly composed of epicatechin subunits in plants such as M. truncatula (red shadow) or catechin subunits in H. vulgare (blue shadow). In M. truncatula, the separate contribution of ANS and LDOX in parallel pathways provides starter and extension units via dual ANR activity. To generate the direct precursor of extension units, flav-3-en-3,4-diol is reduced to 2,3-cis-3,4-cis-leucocyanin by ANR. Water elimination from C-4 and subsequent protonation at C-3 may result in the carbocation that can react with nucleophilic centers such as C-8 on flavan-3-ols as proposed (). Nonenzymatic conjugation of leucocyanidin and cysteine leads to flavan-3-ol-cysteine, representing a potential regulatory mechanism to control the level of carbocation and PA polymerization (). In barley seeds, possession of an ANR enzyme lacking ability to produce 2,3-cis-3,4-cis-leucocyanidin and (−)-epicatechin is consistent with accumulation of catechin-based PAs via conjugation of 2,3-trans-3,4-cis-leucocyanidin and (+)-catechin.
Paper: Dual activity of anthocyanidin reductase supports the dominant plant proanthocyanidin extension unit pathway. Ji Hyung Jun, et al. Sci Adv. 2021 May;7(20):eabg4682. PMC8121424, F5
Pathway figure: Dual roles of ANR in the biosynthesis of epicatechin starter and extension units
